EC 3.2.1.75: glucan endo-1,6-beta-glucosidase (BRENDA) (part 1 of 2)
Reaction: gentiononaose + 2 H2O = gentiobiose + Gentiotriose + Gentiotetraose
Class: Hydrolases > Glycosylases > Glycosidases, i.e. enzymes that hydrolyse O- and S-glycosyl compounds
Synonyms: endo-1,6-beta-glucanase, beta-1-6-glucan hydrolase, endo-beta-1,6-glucanase, endo-(1-6)-beta-D-glucanase, beta-1,6-glucanase-pustulanase, beta-1,6-glucan hydrolase, beta-1,6-glucan 6-glucanohydrolase, acidic beta-1,6-glucanase, BGN16.3, endo-1,6-beta-D-glucanase gene, neg-1, beta-1,6-glucanase, Neg1, beta-1, 6-endoglucanase, Pus30A, beta-(1->6)-glucanase, endo-beta-(1,6) glucanase, beta-1,6-endoglucanase, gly30B, PUL1,6-beta-glucan, BT3312
KEGG pathways: Starch and sucrose metabolism
MetaCyc pathways: cyclobis-(1rarr6)-alpha-nigerosyl degradation

Hiura, N.; Nakajima, T.; Matsuda, K. Purification and some properties of an endo-beta-1,6-glucanase from Neurospora crassa (1987), Agric. Biol. Chem., 51, 3315-3321.
Organisms: Neurospora crassa, Neurospora crassa IFO-6068
Substrates and products: amylose + H2O -> ? [Neurospora crassa, Neurospora crassa IFO-6068]; beta-glucan + H2O -> glucose + laminari-oligosaccharides + gentio-oligosaccharides (Neurospora crassa cell wall beta-glucan) [Neurospora crassa]; cellulose + H2O -> ? [Neurospora crassa, Neurospora crassa IFO-6068]; glycogen + H2O -> ? [Neurospora crassa, Neurospora crassa IFO-6068]; laminaran + H2O -> ? [Neurospora crassa]; lichenan + H2O -> ? [Neurospora crassa, Neurospora crassa IFO-6068]; pustulan + H2O -> glucose + gentiobiose [Neurospora crassa, Neurospora crassa IFO-6068]
Inhibitors (-): Co2+ [Neurospora crassa]; Cu2+ [Neurospora crassa]; Fe2+ [Neurospora crassa]; Fe3+ [Neurospora crassa]; Hg2+ [Neurospora crassa]
KM: pustulan 0.8 mg/ml [Neurospora crassa]
Specific activity: 13.4 µmol/min/mg [Neurospora crassa]
Localisation: extracellular [Neurospora crassa]
Source tissue: culture filtrate [Neurospora crassa]
pH optimum: 5 [Neurospora crassa]
Temperature optimum: 50 °C [Neurospora crassa]
pH stability: 5-8 [Neurospora crassa]
Thermal stability: 50 °C (stable blow 50°C) [Neurospora crassa]
Purification: 618fold [Neurospora crassa]

Dubourdieu, D.; Desplanques, C.; Villettaz, J.C.; Ribereau-Gayon, P. Investigations of an industrial beta-D-glucanase from Trichoderma harzianum (1985), Carbohydr. Res., 144, 277-287.
Organisms: Trichoderma harzianum
Source tissue: commercial preparation NOVOZYM SP-116

Rudakova, V.Y.; Shevchenko, N.M.; Elyakova, L.A. Isolation and some properties of endo-beta-1,6-glucanase from marine bivalve Chlamys abbidus (1985), Comp. Biochem. Physiol. B, 81, 677-682.
Organisms: Chlamys albidus
Substrates and products: pustulan + H2O -> glucose + gentiobiose (product: glucose, gentiobiose and gentiotriose)
Inhibitors (-): Cu2+; Fe2+; Mn2+; Zn2+
KM: pustulan 0.38 mg/ml
Specific activity: 1.654 µmol/min/mg
Source tissue: crystalline style
Molecular weight: 20000 Da (gel filtration)
pH optimum: 4.2-4.6
pH stability: 4.9-5.5
Storage: 4°C, 6 months, no loss of activity
Purification: 486.5fold

Schep, G.P.; Shepherd, M.G.; Sullivan, P. Purification and properties of a beta-1,6-glucanase from Penicillium brefeldianum (1984), Biochem. J., 223, 707-714.
Organisms: Penicillium brefeldianum, Penicillium brefeldianum QM 1873
Protein: QM 1873 [Penicillium brefeldianum, Penicillium brefeldianum QM 1873]
Substrates and products: beta-glucan + H2O -> glucose + laminari-oligosaccharides + gentio-oligosaccharides (Ecklonia radiata glucan, poor substrate) [Penicillium brefeldianum, Penicillium brefeldianum QM 1873]; carboxymethyl-pachyman + H2O -> ? (poor substrate) [Penicillium brefeldianum, Penicillium brefeldianum QM 1873]; gentiobiose + H2O -> D-glucose (poor substrate) [Penicillium brefeldianum, Penicillium brefeldianum QM 1873]; pachyman + H2O -> gentiobiose (poor substrate) [Penicillium brefeldianum, Penicillium brefeldianum QM 1873]
KM: pustulan 2.78 mg/ml [Penicillium brefeldianum]
Specific activity: 405 µmol/min/mg [Penicillium brefeldianum]
Localisation: extracellular [Penicillium brefeldianum]
Source tissue: culture filtrate [Penicillium brefeldianum]
Subunits: x * 44000, SDS-PAGE [Penicillium brefeldianum]
Molecular weight: 44000 Da (x * 44000, SDS-PAGE) [Penicillium brefeldianum]
pH optimum: 4.2 [Penicillium brefeldianum]
Temperature optimum: 50 °C [Penicillium brefeldianum]
pH stability: 5-6 (at -20°C) [Penicillium brefeldianum]; 5-8 [Penicillium brefeldianum]
Storage: -20°C, pH6, 2 months, no loss of activity [Penicillium brefeldianum]
Purification: 7080fold [Penicillium brefeldianum]

Abe, J.; Amemura, A.; Harada, T. An endo-(1-6)-beta-D-glucanase of Flavobacterium M64 hydrolyzing the octasaccharide repeating unit of succinoglycan to two tetrasaccharides (1980), Agric. Biol. Chem., 44, 1877-1884.
Organisms: Flavobacterium M64
Substrates and products: carboxymethyl cellulose + H2O -> ?; gentiobiose + H2O -> D-glucose; luteose + H2O -> gentiobiose + gentiotriose + gentiotetraose; p-nitrophenyl-beta-D-glucoside + H2O -> 4-nitrophenol + beta-D-glucose; succinoglycan + H2O -> ?
Specific activity: 0.22 µmol/min/mg
Purification: 140fold

Katohda, S.; Suzuki, F.; Katsuki, S.; Sato, T. Purification and some properties of endo-beta-1,6-glucanase from Acinetobacter sp. (1979), Agric. Biol. Chem., 43, 2029-2034.
Organisms: Acinetobacter sp.
Substrates and products: beta-glucan + H2O -> glucose + laminari-oligosaccharides + gentio-oligosaccharides (yeast glucans); gentiopentaose + H2O -> D-glucose + gentiotetraose + gentiotriose + gentiobiose (reduced); gentiopentaosylsorbitol + H2O -> gentiotetraose + gentiobiose + D-glucose; gentiotetraose + H2O -> D-glucose + gentiotriose + gentiobiose (reduced); gentiotriose + H2O -> D-glucose + gentiobiose; gentiotriosylsorbitol + H2O -> ?; laminarin + H2O -> gentiobiose + D-glucose; lutean + H2O -> D-glucose + gentiobiose + gentiotriose; pustulan + H2O -> glucose + gentiobiose (product: glucose and oligosaccharides)
Specific activity: 224.7 U/mg, one U being 1 mg of liberated reducing sugar from pustulan after 2 h incubation
Localisation: extracellular
Source tissue: culture filtrate
Molecular weight: 50000 Da (gel filtration); 55000 Da (PAGE)
pH optimum: 5.5
Purification: 102.1fold

Del Rey, F.; Garcia-Acha, I.; Nombela, C. The regulation of beta-glucanase synthesis in fungi and yeast (1979), J. Gen. Microbiol., 110, 83-89.
Organisms: Neurospora crassa, Saccharomyces cerevisiae, Trichoderma viride
Localisation: extracellular [Neurospora crassa, Trichoderma viride]

Miyazaki, T.; Oikawa, N. An endo-(1-6)-beta-D-glucanase from Mucor hiemalis (1976), Carbohydr. Res., 48, 209-216.
Organisms: Mucor hiemalis
Substrates and products: beta-glucan + H2O -> glucose + laminari-oligosaccharides + gentio-oligosaccharides (yeast glucans); carboxymethyl cellulose + H2O -> ?; dextran + H2O -> ?; gentiohexaose + H2O -> gentiobiose + gentiotriose + gentiotetraose; gentiopentaose + H2O -> D-glucose + gentiotetraose + gentiotriose + gentiobiose (product: gentiobiose and gentiotriose only); gentiotetraose + H2O -> D-glucose + gentiotriose + gentiobiose (product: gentiobiose only); islandican + H2O -> ?; laminaran + H2O -> ?
Inhibitors (-): Cd2+; Cu2+; Fe3+; Hg2+; Zn2+
KM: islandican 0.173%
Specific activity: 5.18 µmol/min/mg
Localisation: extracellular
Source tissue: culture filtrate
pH optimum: 4.5
Temperature optimum: 55 °C
pH stability: 3-7
Thermal stability: 30-60 °C

Rombouts, F.M.; Phaff, H.J. Lysis of yeast cell walls. Lytic beta-(1-6)-glucanase from Bacillus circulans WL-12 (1976), Eur. J. Biochem., 63, 109-120.
Organisms: Niallia circulans, Niallia circulans WL-12
Protein: WL-12 [Niallia circulans, Niallia circulans WL-12]
Substrates and products: beta-glucan + H2O -> glucose + laminari-oligosaccharides + gentio-oligosaccharides (yeast glucans) [Niallia circulans, Niallia circulans WL-12]; gentiotetraose + H2O -> D-glucose + gentiotriose + gentiobiose [Niallia circulans, Niallia circulans WL-12]; laminarin + H2O -> gentiobiose + D-glucose [Niallia circulans]; p-nitrophenyl-beta-D-glucoside + H2O -> 4-nitrophenol + beta-D-glucose [Niallia circulans, Niallia circulans WL-12]; pachyman + H2O -> gentiobiose (poor substrate; product: trace) [Niallia circulans, Niallia circulans WL-12]; pustulan + H2O -> glucose + gentiobiose (product: also gentiopentaose, gentiotetraose and gentiotriose) [Niallia circulans, Niallia circulans WL-12]
KM: pustulan 0.29 mg/ml [Niallia circulans]
Localisation: extracellular [Niallia circulans]
Source tissue: culture filtrate [Niallia circulans]
Molecular weight: 54000 Da (SDS-PAGE, gel filtration) [Niallia circulans]
pH optimum: 6 (in Tris/succinate buffer) [Niallia circulans]; 6.5 (in sodium phosphate buffer) [Niallia circulans]
Storage: -25°C, 1 month, less than 10% loss of activity [Niallia circulans]; 2°C, 1 week, 20% loss of activity [Niallia circulans]

Fleet, G.H.; Phaff, H.J. Lysis of yeast cell walls: glucanases from Bacillus circulans WL-12 (1974), J. Bacteriol., 119, 207-219.
Organisms: Niallia circulans, Niallia circulans WL-12
Protein: WL-12 [Niallia circulans, Niallia circulans WL-12]
Substrates and products: pustulan + H2O -> glucose + gentiobiose [Niallia circulans, Niallia circulans WL-12]
Inhibitors (-): glucono-delta-lactone [Niallia circulans]; Hg2+ [Niallia circulans]
Specific activity: 131.2 µmol/min/mg [Niallia circulans]
Localisation: extracellular [Niallia circulans]
Source tissue: culture filtrate [Niallia circulans]
pH optimum: 5.5 [Niallia circulans]
Purification: 39.5fold [Niallia circulans]

Yamamoto, S.; Kobayashi, R.; Nagasaki, S. Purification and properties of an endo beta-1,6-glucanase from Rhizopus chinensis R-69 (1974), Agric. Biol. Chem., 38, 1493-1500.
Organisms: Rhizopus microsporus var. chinensis, Rhizopus microsporus var. chinensis R-69
Protein: R-69 [Rhizopus microsporus var. chinensis, Rhizopus microsporus var. chinensis R-69]
Substrates and products: amylopectin + H2O -> ? [Rhizopus microsporus var. chinensis]; amylose + H2O -> ? [Rhizopus microsporus var. chinensis, Rhizopus microsporus var. chinensis R-69]; beta-glucan + H2O -> glucose + laminari-oligosaccharides + gentio-oligosaccharides (yeast glucans) [Rhizopus microsporus var. chinensis]; cellulose + H2O -> ? [Rhizopus microsporus var. chinensis, Rhizopus microsporus var. chinensis R-69]; dextran + H2O -> ? (low molecular weight) [Rhizopus microsporus var. chinensis, Rhizopus microsporus var. chinensis R-69]; gentiopentaose + H2O -> D-glucose + gentiotetraose + gentiotriose + gentiobiose (product: gentiobiose and gentiotriose only) [Rhizopus microsporus var. chinensis]; gentiotetraose + H2O -> D-glucose + gentiotriose + gentiobiose (product: gentiobiose only) [Rhizopus microsporus var. chinensis]; glycogen + H2O -> ? [Rhizopus microsporus var. chinensis, Rhizopus microsporus var. chinensis R-69]; lactose + H2O -> D-glucose [Rhizopus microsporus var. chinensis]; laminarin + H2O -> gentiobiose + D-glucose [Rhizopus microsporus var. chinensis]; luteose + H2O -> gentiobiose + gentiotriose + gentiotetraose [Rhizopus microsporus var. chinensis]; pachyman + H2O -> gentiobiose [Rhizopus microsporus var. chinensis]; starch + H2O -> ? (soluble, from corn, from potato, from wheat) [Rhizopus microsporus var. chinensis, Rhizopus microsporus var. chinensis R-69]
Inhibitors (-): Cu2+ [Rhizopus microsporus var. chinensis]; Fe2+ [Rhizopus microsporus var. chinensis]; Hg2+ [Rhizopus microsporus var. chinensis]; Zn2+ [Rhizopus microsporus var. chinensis]
Specific activity: 0.7 µmol/min/mg [Rhizopus microsporus var. chinensis]
Localisation: extracellular [Rhizopus microsporus var. chinensis]
Source tissue: culture filtrate [Rhizopus microsporus var. chinensis]
Molecular weight: 30000 Da (gel filtration) [Rhizopus microsporus var. chinensis]; 30500 Da (sedimentation equilibrium) [Rhizopus microsporus var. chinensis]
pH optimum: 5.5-6 [Rhizopus microsporus var. chinensis]
Temperature optimum: 60 °C [Rhizopus microsporus var. chinensis]
pH stability: 4-6 [Rhizopus microsporus var. chinensis]
Thermal stability: 65 °C (stable below 65°C) [Rhizopus microsporus var. chinensis]

Shibata, Y. Enzymatic hydrolysis of glucans containing beta-1,3- and beta-1,6-linkages. III. Gibberella beta-1,6-glucan 6-glucanohydrolase operative in the selective hydrolysis of beta-1,3-glucosidic linkages in Eisenia laminaran (1974), J. Biochem., 75, 85-92.
Organisms: Fusarium fujikuroi
Substrates and products: laminaran + H2O from Eisenia bicyclis; products: (not stated); -> (not stated)
Localisation: extracellular
Source tissue: culture filtrate

Shibata, Y.; Fukimbara, T. A beta-1,6-glucan 6-glucanohydrolase from Gibberella fujikuroi (1973), J. Ferment. Technol., 51, 216-226.
Organisms: Fusarium fujikuroi
Substrates and products: gentiohexaose + H2O -> gentiobiose + gentiotriose + gentiotetraose; gentiopentaose + H2O -> D-glucose + gentiotetraose + gentiotriose + gentiobiose; gentiotetraose + H2O -> D-glucose + gentiotriose + gentiobiose; gyrophoran + H2O -> ?; lutean + H2O -> D-glucose + gentiobiose + gentiotriose
KM: 0.00012 mM for lutean (assumed molecular weight for lutean 650000 Da); 0.014 mM for Gentiotetraose
Specific activity: 34.3 reducing sugars corresponding to 4.43 micro mol of glucose/min/mg
Localisation: extracellular
Source tissue: culture filtrate
Molecular weight: 37000 Da (gel filtration)
pH optimum: 5
Thermal stability: 30 °C (stable for a long time at 30°C, activity decrease at 40°C)

Reese, E.T.; Parrish, F.W.; Mandels, M. beta-D-1,6-Glucanases in fungi (1962), Can. J. Microbiol., 8, 327-329.
Organisms: Aspergillus sp., Beauveria bassiana, Fusarium sambucinum, Phanerodontia chrysosporium, Trichoderma viride, Wolfiporia cocos, Penicillium sp.
Protein: 4 different species [Aspergillus sp.]; 10 different species [Penicillium sp.]
Substrates and products: pustulan + H2O -> glucose + gentiobiose (product: gentiotetraose and longer chains, gentiotriose, gentiotriose and glucose) [Penicillium sp.]
KM: pustulan 0.4-1.3 mg/ml [Penicillium sp., Phanerodontia chrysosporium]
pH optimum: pH 4 +/- 0.4 for six species [Trichoderma viride, Aspergillus sp., Penicillium sp., Phanerodontia chrysosporium, Fusarium sambucinum, Beauveria bassiana, Wolfiporia cocos]
pH range: 2-7 [Trichoderma viride, Aspergillus sp., Penicillium sp., Phanerodontia chrysosporium, Fusarium sambucinum, Beauveria bassiana, Wolfiporia cocos]
Temperature optimum: 50-60 °C [Trichoderma viride, Aspergillus sp., Penicillium sp., Phanerodontia chrysosporium, Fusarium sambucinum, Beauveria bassiana, Wolfiporia cocos]
Thermal stability: 70 °C (inactivated in less than 10 min at 70°C) [Trichoderma viride, Aspergillus sp., Penicillium sp., Phanerodontia chrysosporium, Fusarium sambucinum, Beauveria bassiana, Wolfiporia cocos]

Shibata, Y.; Fukimbara, T. Enzymic hydrolysis of glucans containing beta-1,3-and beta-1,6-linkages: (I) beta-1,6-glucan hydrolase of fungi (1972), J. Ferment. Technol., 50, 388-396.
Organisms: Alternaria bataticola, Aspergillus niger, Aspergillus phoenicis, Aspergillus usamii, Fusarium fujikuroi, Fusarium oxysporum, Helminthosporium sesanum
Substrates and products: lutean + H2O -> D-glucose + gentiobiose + gentiotriose [Aspergillus niger, Aspergillus phoenicis, Fusarium oxysporum, Aspergillus usamii, Fusarium fujikuroi, Helminthosporium sesanum, Alternaria bataticola]
pH optimum: 5-5.5 [Aspergillus niger, Aspergillus phoenicis, Fusarium oxysporum, Aspergillus usamii, Fusarium fujikuroi, Helminthosporium sesanum, Alternaria bataticola]

Pitson, S.M.; Seviour, R.J.; McDougall, B.M.; Stone, B.A.; Sadek, M. Purification and characterization of an extracellular (1,6)-beta-glucanase from the filamentous fungus Acremonium persicinum (1996), Biochem. J., 316, 841-846.
Organisms: Acremonium persicinum
Substrates and products: beta-glucan + H2O -> glucose + laminari-oligosaccharides + gentio-oligosaccharides (yeast glucans); laminarin + H2O -> gentiobiose + D-glucose; lutean + H2O -> D-glucose + gentiobiose + gentiotriose; pustulan + H2O -> glucose + gentiobiose
Inhibitors (-): 2-Hydroxy-5-nitrobenzyl bromide; Cu2+; Dicyclohexylcarbodiimide; Hg2+; KMnO4; MgSO4; Mn2+; N-Acetylimidazole; N-bromosuccinimide; N-ethyl-5-phenylisoxazolium 3'-sulfonate; p-hydroxymercuribenzoate; Sn2+; Zn2+
KM: lutean 1.38 mg/ml, laminarin 1.67 mg/ml; 0.0753 mM for pustulan (assumed molecular weight for pustulan 17000 Da, or KM of 1.28 mg/ml)
Specific activity: 146 µmol/min/mg
Localisation: extracellular
Source tissue: culture filtrate
Subunits: x * 42700, SDS-PAGE
Molecular weight: 42700 Da (x * 42700, SDS-PAGE); 44300 Da (gel filtration)
pH optimum: 5
pH stability: 4.5-9.5
Thermal stability: 50 °C (short-term stability up to 50°C)
Storage: 4°C, 4 months, no loss of activity, -70°C, 12 months, no loss of activity
Purification: 89fold

Soler, A.; de la Cruz, J.; Llobell, A. Detection of beta-1,6-glucanase isozymes from Trichoderma strains in sodium dodecyl sulphate-polyacrylamide gel electrophoresis and isoelectrofocusing gels (1999), J. Microbiol. Methods, 35, 245-251.
Organisms: Trichoderma harzianum, Trichoderma sp.
Substrates and products: pustulan + H2O -> glucose + gentiobiose [Trichoderma harzianum, Trichoderma sp.]
Localisation: extracellular [Trichoderma harzianum, Trichoderma sp.]
Source tissue: culture filtrate [Trichoderma harzianum, Trichoderma sp.]
Organism: several strains: A.11.178, A.9.3., B.1.2, T.16.C, T.2.C []

Zvyagintseva, T.N.; Elyakova, L.A.; Krasohin, V.B. The search for effectors of beta-D-glucanases among marine invertebrates (1992), Comp. Biochem. Physiol. B, 102, 187-191.
Organisms: Chlamys albidus
Substrates and products: pustulan + H2O -> glucose + gentiobiose
Inhibitors (-): ethanol extracts of various marine invertebrates: Geodinella spherastrosa, Spirastrella digitata, Spirastrella vagabunda, Chondrilla australiensis, Phakelia cardius, Desmoxya lunata, Mycale monanchorata, Clathria frondifera, Clathria lendenfeldi, Iotrochota baculifera, Phorbas sp., Callyspongia diffusa, Callyspongia sp., Callyspongia subarmigera, Arenosclera sp., Amphimedon sp., Oceanapia imperfecta, Sigmadocia symbiotica, Dysidera herbacea, Dysidea fragilis, Thorecta cacos, Ircinia sp.
Source tissue: crystalline style

Lora, J.M.; de la Cruz, J.; Llobell, A.; Benitez, T.; Pintor-Toro, J.A. Molecular characterization and heterologous expression of an endo-beta-1,6-glucanase gene from the mycoparasitic fungus Trichoderma harzianum (1995), Mol. Gen. Genet., 247, 639-645.
Organisms: Trichoderma harzianum
Substrates and products: pustulan + H2O -> glucose + gentiobiose
Cloning: expression in Saccharomyces cerevisiae

De la Cruz, J.; Llobell, A. Purification and properties of a basic endo-beta-1,6-glucanase (BGN16.1) from the antagonistic fungus Trichoderma harzianum (1999), Eur. J. Biochem., 265, 245-151.
Organisms: Trichoderma harzianum, Trichoderma harzianum CECT 2313
Protein: CECT 2313 [Trichoderma harzianum, Trichoderma harzianum CECT 2313]
Substrates and products: beta-glucan + H2O -> glucose + laminari-oligosaccharides + gentio-oligosaccharides (Saccharomyces cerevisiae glucan) [Trichoderma harzianum, Trichoderma harzianum CECT 2313]; laminarin + H2O -> gentiobiose + D-glucose [Trichoderma harzianum, Trichoderma harzianum CECT 2313]; pustulan + H2O -> glucose + gentiobiose (product: glucose, gentiotetraose, gentiobiose) [Trichoderma harzianum, Trichoderma harzianum CECT 2313]
KM: pustulan 0.8 mg/ml [Trichoderma harzianum]
Specific activity: 150 µmol/min/mg [Trichoderma harzianum]
Localisation: extracellular [Trichoderma harzianum]
Source tissue: culture filtrate [Trichoderma harzianum]
Subunits: x * 51000, SDS-PAGE [Trichoderma harzianum]
Molecular weight: 20000-25000 Da (gel filtration) [Trichoderma harzianum]; 51000 Da (x * 51000, SDS-PAGE) [Trichoderma harzianum]
Temperature optimum: 50 °C [Trichoderma harzianum]

Mulenga, D.K.; Berry, D.R. Isolation and characterization of a uniqe endo-beta-1,6-glucanase from the yeast Saccharomycopsis fibuligera NCYC 451 (1994), Microbios, 80, 143-154.
Organisms: Saccharomycopsis fibuligera, Saccharomycopsis fibuligera NCYC 451
Protein: NCYC 451 [Saccharomycopsis fibuligera, Saccharomycopsis fibuligera NCYC 451]
Substrates and products: laminarin + H2O -> gentiobiose + D-glucose [Saccharomycopsis fibuligera, Saccharomycopsis fibuligera NCYC 451]
Specific activity: 5 µmol/min/mg (intracellular enzyme) [Saccharomycopsis fibuligera]; 75.4 µmol/min/mg (extracellular enzyme) [Saccharomycopsis fibuligera]
Localisation: extracellular [Saccharomycopsis fibuligera]; intracellular [Saccharomycopsis fibuligera]
Source tissue: culture filtrate [Saccharomycopsis fibuligera]
Molecular weight: 43000 Da (extracellular enzyme, gel filtration) [Saccharomycopsis fibuligera]; 51000 Da (intracellular enzyme, gel filtration) [Saccharomycopsis fibuligera]
pH optimum: 5.5 [Saccharomycopsis fibuligera]
Temperature optimum: 50 °C [Saccharomycopsis fibuligera]
Purification: intracellular enzyme 100fold, extracellular enzyme 75fold [Saccharomycopsis fibuligera]

Bom, I.J.; Dielbandhoesing, S.K.; Harvey, K.N.; Oomes, S.J.C.M.; Klis, F.M.; Brul, S. A new tool for studying the molecular architecture of the fungal cell wall: one-step purification of recombinant Trichoderma beta-(1-6)-glucanase expressed in Pichia pastoris (1998), Biochim. Biophys. Acta, 1425, 419-424.
Organisms: Trichoderma harzianum
Substrates and products: pustulan + H2O -> glucose + gentiobiose
Specific activity: 204 µmol/min/mg
Localisation: extracellular
Source tissue: culture filtrate
Subunits: x * 43000, SDS-PAGE
Molecular weight: 43000 Da (x * 43000, SDS-PAGE)
pH optimum: 5
Cloning: expression in Pichia pastoris
Purification: 154fold, 68fold expressed in Pichia pastoris

Fayad, K.P.; Simao-Beaunoir, A.M.; Gauthier, A.; Leclerc, C.; Mamady, H.; Beaulieu, C.; Brzezinski, R. Purification and properties of a beta-1,6-glucanase from Streptomyces sp. EF-14, an actinomycete antagonistic to Phytophthora spp (2001), Appl. Microbiol. Biotechnol., 57, 117-123.
Organisms: Streptomyces sp. EF-14
Protein: growth medium with lyophilized cells of Candida utilis as mian nutrient source
Substrates and products: chitosan + H2O -> ? (3% of the activity with pustulan); no substrate: laminarin; pustulan + H2O -> gentobiose + D-glucose + ?; starch + H2O -> ? (8% of the activity with pustulan); xylan + H2O -> ? (12% of the activity with pustulan)
Inhibitors (-): no inhibitory: D-glucono-1,5-lactone at 1-20 mM
Source tissue: culture supernatant
Subunits: monomer (1 * 65000, SDS-PAGE); N-terminal amino acid sequence
Molecular weight: 65000 Da (gel filtration)
pH optimum: 5.5
pH range: 4.5-6.5 (at least 80% of maximum activity in this range)
Temperature optimum: 55 °C
pI: 5.5 (isoelectric focusing)
Thermal stability: 45 °C (unstable above, presence of pustulan stabilizes)

Delgado-Jarana, J.; Pintor-Toro, J.A.; Benitez, T. Overproduction of beta-1,6-glucanase in Trichoderma harzianum is controlled by extracellular acidic proteases and pH (2000), Biochim. Biophys. Acta, 1481, 289-296.
Organisms: Trichoderma harzianum
Localisation: extracellular
Application: biotechnology (maximal overproduction of enzyme is achieved in buffered medium where pH-induced aspartyl proteases are absent or when nitrogen sources such as yeast extract are substrate for these proteases)

Wu, H.; Shimoi, H.; Ito, K. Purification and characterization of beta-1,6-glucanase of Streptomyces rochei application in the study of yeast cell wall proteins (2002), Biosci. Biotechnol. Biochem., 66, 2515-2519.
Organisms: Streptomyces rochei
Substrates and products: curdlan + H2O -> ? (0.3% of the activity against pustulan); laminarin + H2O -> ? (0.5% of the activity against pustulan); little activity against beta-(1-3)- or beta-(1-4)-linkages; pustulan + H2O -> D-glucose + gentobiose + ? (product: main products)
Specific activity: 83.3 µmol/min/mg (pH 5.0, 30°C)
Subunits: x * 60000, SDS-PAGE
Molecular weight: 60000 Da (x * 60000, SDS-PAGE)
pH range: 4-6
pH stability: 4-6
Thermal stability: 50 °C (stable up to)
Storage: -20°C, repeated freezing and thwaing severely damages enzyme activity
Application: biotechnology (use of enzyme in analysis of yeast cell wall protein)

Jayus; McDougall, B.M.; Seviour, R.J. Purification and properties of a (1-6)-beta-glucanase from Acremonium sp. IMI 383068 (2001), Enzyme Microb. Technol., 29, 194-200.
Organisms: Acremonium sp.
Protein: P82288 (IMI 383068, growth on pustulan as sole carbon source)
Substrates and products: Eisenia bicyclis laminarin + H2O -> ? (27% of the activity with pustulan); lutean + H2O -> ? (73% of the activity with pustulan); pustulan + H2O -> ?
Localisation: extracellular
Post-translational modification: no glycoprotein
Subunits: x * 41200, SDS-PAGE
Molecular weight: 41200 Da (x * 41200, SDS-PAGE)
pH optimum: 5 (at 50°C); 6.5 (at 40°C)
Temperature optimum: 40 °C (at pH 6.5); 50 °C (at pH 6.5)
pI: 4.5 (isoelectric focusing)
Thermal stability: 50 °C (30 min, stable); 75 °C (30 min, about 20% residual activity)

Jayus; McDougall, B.M.; Seviour, R.J. Factors affecting the synthesis of (1-3) and (1-6)-beta-glucanases by the fungus Acremonium sp. IMI 383068 grown in batch culture (2002), Enzyme Microb. Technol., 31, 289-299.
Organisms: Acremonium sp.
Application: biotechnology conditions for synthesis of enzyme in batch culture
Organism: IMI 383068, growth on scleroglucan or pustulan as sole carbon source

Amey, R.C.; Mills, P.R.; Bailey, A.; Foster, G.D. Investigating the role of a Verticillium fungicola beta-1,6-glucanase during infection of Agaricus bisporus using targeted gene disruption (2003), Fungal Genet. Biol., 39, 264-275.
Organisms: Lecanicillium fungicola
Protein: Q7ZA48
Variants: gene disruption mutant, shows reduced virulence against Agaricus bisporus and diminished ability to use chitin as a carbon source

Moy, M.; Li, H.M.; Sullivan, R.; White, J.F., Jr.; Belanger, F.C. Endophytic fungal beta-1,6-glucanase expression in the infected host grass (2002), Plant Physiol., 130, 1298-1308.
Organisms: Neotyphodium sp., Neotyphodium sp. FCB-2002
Protein: Q8NJN4 [Neotyphodium sp., Neotyphodium sp. FCB-2002]
Substrates and products: laminarin + H2O -> ? (12% of the activity with pustulan) [Neotyphodium sp., Neotyphodium sp. FCB-2002]; pustulan + H2O -> ? [Neotyphodium sp., Neotyphodium sp. FCB-2002]
Specific activity: 0.48 µmol/min/mg [Neotyphodium sp.]
Localisation: apoplast [Neotyphodium sp.]; extracellular [Neotyphodium sp.]
Subunits: x * 47000, SDS-PAGE [Neotyphodium sp.]
Molecular weight: 47000 Da (x * 47000, SDS-PAGE) [Neotyphodium sp.]
Purification: partial [Neotyphodium sp.]

Montero, M.; Sanz, L.; Rey, M.; Monte, E.; Llobell, A. BGN16.3, a novel acidic beta-1,6-glucanase from mycoparasitic fungus Trichoderma harzianum CECT 2413 (2005), FEBS J., 272, 3441-3448.
Organisms: Trichoderma harzianum, Trichoderma harzianum CECT 2413
Protein: 3 isozymes BGN16.1, BGN16.2, and BGN16.3 [Trichoderma harzianum, Trichoderma harzianum CECT 2413]
Natural substrates and products: BGN16.3 is part of the extracellular beta-1,6-glucanase multienzyme complex, regulation of enzyme expression, overview [Trichoderma harzianum, Trichoderma harzianum CECT 2413]
Substrates and products: glucan + H2O -> ? (substrate from yeast, 18% of maximal activity) [Trichoderma harzianum, Trichoderma harzianum CECT 2413]; laminarin + H2O -> ? (8% of maximal activity) [Trichoderma harzianum, Trichoderma harzianum CECT 2413]; substrate specificity, BGN16.3 shows endohydrolytic activity against substrates with beta-1,6-glycosidic linkages, no activity with colloidal chitin, pachyman, starch, cellulose, nigeran, and dextran, no activity with the beta-1,6-disaccharide gentiobiose [Trichoderma harzianum, Trichoderma harzianum CECT 2413]; pustulan + H2O -> oligomers of pustulan (best substrate; product: product analysis, most abundant products are di-, tri-, and tetra-beta-1,6-glucosides) [Trichoderma harzianum, Trichoderma harzianum CECT 2413]
Activators (+): BGN16.3 is induced rapidly and strongly by fungal cell walls [Trichoderma harzianum]
Specific activity: 188 µmol/min/mg (purified enzyme) [Trichoderma harzianum]
Localisation: extracellular (secretion of the beta-1,6-glucanase multienzyme complex, BGN16.3 is part of the complex) [Trichoderma harzianum]
Source tissue: expression profile of BGN16.3, regulation of BGN16.3 expression [Trichoderma harzianum]
Subunits: monomer or dimer (? * 46000, BGN16.3, SDS-PAGE) [Trichoderma harzianum]; BGN16.3 is part of the extracellular beta-1,6-glucanase multienzyme complex [Trichoderma harzianum]
Molecular weight: 25000-30000 Da (gel filtration) [Trichoderma harzianum]; 46000 Da (? * 46000, BGN16.3, SDS-PAGE) [Trichoderma harzianum]
pH optimum: 5 [Trichoderma harzianum]
pH range: 4-7 (20% of maximal activity at pH 4.0 and pH 7.0) [Trichoderma harzianum]
Temperature optimum: 50 °C [Trichoderma harzianum]
pI: 4.1 (acidic chromatofocusing) [Trichoderma harzianum]; 4.5 (isoelectric focusing) [Trichoderma harzianum]
Cloning: expression profile of BGN16.3 [Trichoderma harzianum]
Purification: native extracellular BGN16.3 26fold to homogeneity by beta-1,6-glycan affinity chromatography, chromatofocusing, and gel filtration [Trichoderma harzianum]
Names used: acidic beta-1,6-glucanase [Trichoderma harzianum]; BGN16.3 [Trichoderma harzianum]

Oyama, S.; Inoue, H.; Yamagata, Y.; Nakajima, T.; Abe, K. Functional analysis of an endo-1,6-beta-D-glucanase gene (neg-1) from Neurospora crassa (2006), Biosci. Biotechnol. Biochem., 70, 1773-1775.
Organisms: Neurospora crassa
Protein: neg-1 (Q7M4T0)
Variants: the 1,6-beta-D-glucanase gene (Neg1) is disrupted by repeat-induced point mutations. 9 nucleotides within the coding region of the gene change from GC to AT. No apparent phenotypic changes are observed in the mutant, but Congo-red, SDS, and cetyltrimethyl ammonium bromide, which affect fungal cell walls or membranes, markedly inhibit the hyphal growth of the mutant at a concentration that does not inhibi growth of the wild-type
Names used: endo-1,6-beta-D-glucanase gene; neg-1

Boisrame, A.; Gaillardin, C. Heterologous expression and characterization of a beta-1,6-glucanase from Aspergillus fumigatus (2009), Appl. Microbiol. Biotechnol., 82, 663-669.
Organisms: Aspergillus fumigatus
Substrates and products: laminarin + H2O -> ? (only 2% of activity at 45°C); is active on Candida albicans cell walls, is able to release a GPI-anchored cell wall protein linked to the beta-1,6-glucan polymer through a remnant of its anchor. No activity with beta-1,3-glucan, dextran and amylose; pustulan + H2O -> ?
Molecular weight: 50000 Da
pH optimum: 4.5
Cloning: into expression/secretion vector pINA1296+FLAG, expressed in Yarrowia lipolytica strain Po1g: MatA, leu2-270, ura3-302::pBR322-URA3, xpr2-322, axp-2, which contains an integrated pBR322 plasmid as a docking platform
Purification: FLAG-tagged Neg1 protein purified by batch adsorption
Names used: beta-1,6-glucanase; Neg1

Ganiger, M.; Bhat, S.; Chettri, P.; Kuruvinashetti, M. Production of endoglucanase by Trichoderma for control of phytopathogenic fungus Sclerotium rolfsii (2009), J. Appl. Sci. Res., 5, 870-875.
Organisms: Trichoderma harzianum
Substrates and products: carboxymethylcellulose + H2O -> ?; laminarin + H2O -> ?
Localisation: extracellular (the enzyme is secreted)
pH optimum: 4.8 (assay at)
Temperature optimum: 45 °C (assay at)
Cloning: functional expression from yeast expression vector pYESH2 in Saccharomyces cerevisiae strain INVSc1. The recombinant enzyme does not show antifungal activity in yeast
Names used: beta-1, 6-endoglucanase